Candidate Homo sapiens genes, from OCR of the figure and alias matching: ADCY4, ADCY7, ADCY10, ADCY3, ADCY9, ADCY8, ADCY6, ADCY2, ADCY1, SLC6A7, ADCY5, GEN1

Caption: The expression (i.e., functional) states for two different environments, as generated by extreme pathway analysis of R*, are presented.(A) The expression states for the environment in which Metabolite a is absent but all other metabolites are present are shown. This environment yields 27 extreme pathways, the least of all possible environments, leading to the activation or inactivation of the genes within the TRS.(B) The expression states for the environment in which Metabolite e and Metabolite f are absent but all other metabolites are present are shown. This environment yields 75 extreme pathways, the most of all possible environments, leading to the activation or inactivation of the genes within the TRS. A legend for these drawings is described in the caption for .
Paper: Matrix Formalism to Describe Functional States of Transcriptional Regulatory Systems. Erwin P Gianchandani, et al. PLoS Comput Biol. 2006 Aug;2(8):e101. PMC1534074, Figure 9
Pathway figure: Matrix Formalism to Describe Functional States of Transcriptional Regulatory Systems
